Organism: Homo sapiens
EC: 1.16.3.1
Location: Cytoplasm; Mitochondrion
General function: Involved in cellular iron ion homeostasis
Specific function: Promotes the biosynthesis of heme and assembly and repair of iron-sulfur clusters by delivering Fe(2+) to proteins involved in these pathways. May play a role in the protection against iron-catalyzed oxidative stress through its ability to catalyze the oxidation of Fe(2+) to Fe(3+); the oligomeric form but not the monomeric form has in vitro ferroxidase activity. May be able to store large amounts of iron in the form of a ferrihydrite mineral by oligomerization; however, the physiological relevance is unsure as reports are conflicting and the function has only been shown using heterologous overexpression systems. Modulates the RNA-binding activity of ACO1.
Domains: Frataxin_Cyay (PF01491)

Associated metabolites
Heme; Fe2+; Hydrogen Ion; Oxygen; Iron; Water

Gene Ontology
Biological process: embryo development ending in birth or egg hatching; adult walking behavior; aerobic respiration; positive regulation of oxidoreductase activity; positive regulation of metalloenzyme activity; mitochondrion organization; negative regulation of apoptotic process; cellular response to hydrogen peroxide; positive regulation of cell growth; cellular iron ion homeostasis; positive regulation of cell proliferation; response to organic cyclic compound; response to drug; heme biosynthetic process; oxidative phosphorylation; negative regulation of release of cytochrome c from mitochondria; negative regulation of organ growth; response to iron ion; positive regulation of axon extension; ion transport; iron incorporation into metallo-sulfur cluster; regulation of ferrochelatase activity; positive regulation of lyase activity; protein autoprocessing; negative regulation of multicellular organism growth; positive regulation of transferase activity; proprioception
Cellular component: mitochondrial matrix; cytosol
Component: organelle; mitochondrion; intracellular membrane-bounded organelle; membrane-bounded organelle
Molecular function: 2 iron, 2 sulfur cluster binding; ferroxidase activity; ferrous iron binding; ferric iron binding; iron chaperone activity
Process: cellular cation homeostasis; cellular iron ion homeostasis; cellular di-, tri-valent inorganic cation homeostasis; homeostatic process; cellular ion homeostasis; ion homeostasis; biological regulation; chemical homeostasis; regulation of biological quality

References
PMID 15489334, PMID 15164053, PMID 20053667, PMID 8596916, PMID 18725397, PMID 17468497, PMID 9302253, PMID 9241270, PMID 10545606, PMID 10428860, PMID 11020385, PMID 11823441, PMID 12755598, PMID 12785837, PMID 15123683, PMID 15247478, PMID 15641778, PMID 15961414, PMID 16239244, PMID 16091420, PMID 15581888, PMID 16608849, PMID 17331979, PMID 10900192, PMID 10903947, PMID 9150176, PMID 9779809, PMID 10732799, PMID 9989622, PMID 10874325, PMID 19629184

Protein: Frataxin, mitochondrial (gene FXN, UniProt Q16595, HMDBP02901, locus 9q21.11); also called Frataxin intermediate form, Frataxin mature form, Frataxin(56-210), Frataxin(78-210), Frataxin(81-210), Friedreich ataxia protein, Fxn, d-FXN, i-FXN, m56-FXN, m78-FXN, m81-FXN